(R)-pantothenate biosynthesis in Geobacillus kaustophilus (strain HTA426)

Class: Cofactor biosynthesis

Sub-pathway: (R)-pantoate from 3-methyl-2-oxobutanoate
Step 1 of 2: 3-methyl-2-oxobutanoate hydroxymethyltransferase, gene panB (GK2179), UniProt Q5KXX2, EC 2.1.2.11
  (6R)-5,10-methylene-5,6,7,8-tetrahydrofolate + 3-methyl-2-oxobutanoate + H2O = 2-dehydropantoate + (6S)-5,6,7,8-tetrahydrofolate [RHEA:11824]
  Cofactors: Mg(2+)
  Location: Cytoplasm
  Function: Catalyzes the reversible reaction in which hydroxymethyl group from 5,10-methylenetetrahydrofolate is transferred onto alpha-ketoisovalerate to form ketopantoate.
  Evidence for the pathway: by sequence model

Sub-pathway: beta-alanine from L-aspartate
Step 1 of 1: Aspartate 1-decarboxylase, gene panD (GK2177), UniProt Q5KXX4, EC 4.1.1.11
  L-aspartate + H(+) = beta-alanine + CO2 [RHEA:19497]
  Cofactors: pyruvate
  Location: Cytoplasm
  Function: Catalyzes the pyruvoyl-dependent decarboxylation of aspartate to produce beta-alanine.
  Evidence for the pathway: by sequence model

Sub-pathway: (R)-pantothenate from (R)-pantoate and beta-alanine
Step 1 of 1: Pantothenate synthetase, gene panC (GK2178), UniProt Q5KXX3, EC 6.3.2.1
  (R)-pantoate + beta-alanine + ATP = (R)-pantothenate + AMP + diphosphate + H(+) [RHEA:10912]
  Location: Cytoplasm
  Function: Catalyzes the condensation of pantoate with beta-alanine in an ATP-dependent reaction via a pantoyl-adenylate intermediate.
  Evidence for the pathway: by sequence model
